Organism: Yersinia pseudotuberculosis serotype I (strain IP32953)

Member: Phosphomethylpyrimidine synthase, gene thiC (YPTB0290), UniProt Q66FP5, EC 4.1.99.17
  5-amino-1-(5-phospho-beta-D-ribosyl)imidazole + S-adenosyl-L-methionine = 4-amino-2-methyl-5-(phosphooxymethyl)pyrimidine + CO + 5'-deoxyadenosine + formate + L-methionine + 3 H(+) [RHEA:24840]
  Cofactors: [4Fe-4S] cluster
  Function: Catalyzes the synthesis of the hydroxymethylpyrimidine phosphate (HMP-P) moiety of thiamine from aminoimidazole ribotide (AIR) in a radical S-adenosyl-L-methionine (SAM)-dependent reaction.
  Evidence for the pathway: by sequence model
Member: Thiazole synthase, gene thiG (YPTB0286), UniProt Q66FP9, EC 2.8.1.10
  [ThiS sulfur-carrier protein]-C-terminal-Gly-aminoethanethioate + 2-iminoacetate + 1-deoxy-D-xylulose 5-phosphate = [ThiS sulfur-carrier protein]-C-terminal Gly-Gly + 2-[(2R,5Z)-2-carboxy-4-methylthiazol-5(2H)-ylidene]ethyl phosphate + 2 H2O + H(+) [RHEA:26297]
  Location: Cytoplasm
  Function: Catalyzes the rearrangement of 1-deoxy-D-xylulose 5-phosphate (DXP) to produce the thiazole phosphate moiety of thiamine. Sulfur is provided by the thiocarboxylate moiety of the carrier protein ThiS. In vitro, sulfur can be provided by H(2)S.
  Evidence for the pathway: by sequence model
Member: tRNA sulfurtransferase, gene thiI (YPTB0943), UniProt Q66DV0, EC 2.8.1.4
  [ThiI sulfur-carrier protein]-S-sulfanyl-L-cysteine + a uridine in tRNA + 2 reduced [2Fe-2S]-[ferredoxin] + ATP + H(+) = [ThiI sulfur-carrier protein]-L-cysteine + a 4-thiouridine in tRNA + 2 oxidized [2Fe-2S]-[ferredoxin] + AMP + diphosphate [RHEA:24176]
  [ThiS sulfur-carrier protein]-C-terminal Gly-Gly-AMP + S-sulfanyl-L-cysteinyl-[cysteine desulfurase] + AH2 = [ThiS sulfur-carrier protein]-C-terminal-Gly-aminoethanethioate + L-cysteinyl-[cysteine desulfurase] + A + AMP + 2 H(+) [RHEA:43340]
  Location: Cytoplasm
  Function: Catalyzes the ATP-dependent transfer of a sulfur to tRNA to produce 4-thiouridine in position 8 of tRNAs, which functions as a near-UV photosensor. Also catalyzes the transfer of sulfur to the sulfur carrier protein ThiS, forming ThiS-thiocarboxylate. This is a step in the synthesis of thiazole, in the thiamine biosynthesis pathway. The sulfur is donated as persulfide by IscS.
  Evidence for the pathway: by sequence model

Sub-pathway: thiamine phosphate from 4-amino-2-methyl-5-diphosphomethylpyrimidine and 4-methyl-5-(2-phosphoethyl)-thiazole
Step 1 of 1: Thiamine-phosphate synthase, gene thiE (YPTB0289), UniProt Q66FP6, EC 2.5.1.3
  2-[(2R,5Z)-2-carboxy-4-methylthiazol-5(2H)-ylidene]ethyl phosphate + 4-amino-2-methyl-5-(diphosphooxymethyl)pyrimidine + 2 H(+) = thiamine phosphate + CO2 + diphosphate [RHEA:47844]
  2-(2-carboxy-4-methylthiazol-5-yl)ethyl phosphate + 4-amino-2-methyl-5-(diphosphooxymethyl)pyrimidine + 2 H(+) = thiamine phosphate + CO2 + diphosphate [RHEA:47848]
  4-methyl-5-(2-phosphooxyethyl)-thiazole + 4-amino-2-methyl-5-(diphosphooxymethyl)pyrimidine + H(+) = thiamine phosphate + diphosphate [RHEA:22328]
  Cofactors: Mg(2+)
  Function: Condenses 4-methyl-5-(beta-hydroxyethyl)thiazole monophosphate (THZ-P) and 2-methyl-4-amino-5-hydroxymethyl pyrimidine pyrophosphate (HMP-PP) to form thiamine monophosphate (TMP).
  Evidence for the pathway: by sequence model

Pathway: thiamine diphosphate biosynthesis (cofactor biosynthesis) in Yersinia pseudotuberculosis serotype I (strain IP32953).
